interferon-induced 35 kDa protein
KEGG ortholog K28121
Symbol: IFI35

## Functional classification
* KEGG Orthology (KO) > Not Included in Pathway or Brite > Unclassified: signaling and cellular processes > Signaling proteins

## Genes in model organisms
* Homo sapiens (human): IFI35
* Mus musculus (house mouse): Ifi35
* Rattus norvegicus (rat): Ifi35
* Danio rerio (zebrafish): ifi35

## References
* Das A et al. Trim21 regulates Nmi-IFI35 complex-mediated inhibition of innate antiviral response. Virology 485:383-92 (2015) PMID:26342464
* Wang X et al. IFP 35 forms complexes with B-ATF, a member of the AP1 family of transcription factors. Biochem Biophys Res Commun 229:316-22 (1996) PMID:8954125
